TIMD4
Organism: Homo sapiens
Protein name: T-cell immunoglobulin and mucin domain-containing protein 4

Receptors in cell-cell communication lists:
- HAVCR1 (Hepatitis A virus cellular receptor 1): listed by ConnectomeDB2025, LIANA consensus, NicheNet v2, connectomeDB2020; plasma membrane ligand; inferred from the human pair; PMID 28949386, 15793576
- SIGLEC7 (Sialic acid-binding Ig-like lectin 7): listed by NicheNet v2